retbindin
KEGG ortholog K27897
Symbol: RTBDN

Functional classification:
KEGG Orthology (KO) > Brite Hierarchies > Protein families: signaling and cellular processes > Transporters
Transporters > Other transporters > Others

Genes in model organisms:
Homo sapiens (human): RTBDN
Mus musculus (house mouse): Rtbdn
Rattus norvegicus (rat): Rtbdn
Danio rerio (zebrafish): rtbdn

Cross-references:
GO: 0032217 1902444
TC: 9.B.92.2

References:
Kelley RA et al. Retbindin is an extracellular riboflavin-binding protein found at the photoreceptor/retinal pigment epithelium interface. J Biol Chem 290:5041-5052 (2015) PMID:25542898
